Reaction: 3,5,7-Trioxododecanoyl-CoA (MNXM1372581) = H(+) (MNXM1) + CoA (MNXM727276) + olivetolate (MNXM7610)
Mass and charge balanced.

The same reaction in each source database:
- ModelSEED: 3,5,7-Trioxododecanoyl-CoA = CoA + H+ + 2,4-dihydroxy-6-pentylbenzoic acid

Names: 3,5,7-trioxododecanoyl-CoA CoA-lyase (2,4-dihydroxy-6-pentylbenzoate-forming); olivetolic acid cyclase
EC numbers: 4.4.1.26 (olivetolic acid cyclase)
Source identifiers: ModelSEED rxn40123
MetaNetX MNXR196334
